Organism: Symbiobacterium thermophilum (strain DSM 24528 / JCM 14929 / IAM 14863 / T)

Sub-pathway: glycine from L-threonine
Step 1 of 2: L-threonine 3-dehydrogenase, gene tdh (STH1873), UniProt Q67N85, EC 1.1.1.103
  L-threonine + NAD(+) = (2S)-2-amino-3-oxobutanoate + NADH + H(+) [RHEA:13161]
  Cofactors: Zn(2+)
  Location: Cytoplasm
  Evidence for the pathway: by sequence model

Pathway: L-threonine degradation via oxydo-reductase pathway (amino-acid degradation) in Symbiobacterium thermophilum (strain DSM 24528 / JCM 14929 / IAM 14863 / T).
